a glycerophospholipid (cpd37632) in ModelSEED biochemistry

formula C5H5O8PR3, charge -1; SMILES *OP(=O)([O-])OC[C@@H](COC(*)=O)OC(*)=O

Synonyms: 1,2-diacyl-sn-glycero-3-phospholipids

ChEBI 136912

Formed in:
- H2O [inside] + ATP [inside] + a glycerophospholipid [inside] => ADP [inside] + Phosphate [inside] + H+ [inside] + a glycerophospholipid [outside] (rxn55440)
Consumed in:
- a glycerophospholipid + a 1,2-diacyl-sn-glycerol <=> a monoacylglycerophospholipid + a triacyl-sn-glycerol (rxn48879)
- a glycerophospholipid + N-terminal S-1,2-diacyl-sn-glyceryl-L-cysteinyl-[lipoprotein] <=> H+ + 1-Lyso-phospholipids + N-acyl-S-1,2-diacyl-sn-glyceryl-L-cysteinyl-[lipoprotein] (rxn52580)
- H2O + a glycerophospholipid <=> Carboxylic acid + a 1-acyl-sn-glycero-3-phospholipid (rxn56311)
- H2O + a glycerophospholipid <=> Carboxylic acid + 1-Lyso-phospholipids (rxn56312)